Revolutionizing pediatric neuroblastoma treatment: unraveling new molecular targets for precision interventions
Revolutionizing pediatric neuroblastoma treatment: unraveling new molecular targets for precision interventions. Min Zheng, et al. Front Cell Dev Biol. 2024;12:1353860. PMC11004261, F4

The p53-MDM2 pathway in NB. This pathway is mainly regulated by various proteins such as ARF, BMI-1, BHL, and FAK. All these pathways lead to alteration in cell cycle arrest, proliferation, angiogenesis, and promotion of apoptosis. FAK, Focal Adhesion Kinase; MYCN, myc avian myelocytomatosis viral oncogene neuroblastoma; MDM2, Murine double minute 2; VEGF, Vascular endothelial growth factor; TSLC1, Tumor suppressor in Lung Cancer; p53, Tumor protein p53.

Possible Homo sapiens genes, matched automatically to the figure's text: MDM2, MYCN, XIAP
